Apoptosis-mediated anticancer activity in prostate cancer cells of a chestnut honey (Castanea sativa L.) quinoline–pyrrolidine gamma-lactam alkaloid
Apoptosis-mediated anticancer activity in prostate cancer cells of a chestnut honey (Castanea sativa L.) quinoline–pyrrolidine gamma-lactam alkaloid. Giangiacomo Beretta, et al. Amino Acids. 2021;53(6):869-880. PMC8172409, F1

Chemical structures of tryptophan KYNA, 3-PKA, and 3-PKA-L. The dashed arrow indicates the bioconversion of KYNA to 3-PKA through an unknown pathway. The relevant atom numberings are indicated
